MNXR149060: hexanoyl-[acyl-carrier protein]:malonyl-[acyl-carrier-protein] C-acyltransferase (decarboxylating)

Reaction: CO2 + 3-Oxooctanoyl-[acp] + Acyl-carrier protein = Hexanoyl-[acp] + carboxyacetyl-[acyl-carrier protein]
Not balanced or not checked.
Compounds:
- CO2 (MNXM13; chebi:16526), CO2, charge 0, SMILES O=C=O
- 3-Oxooctanoyl-[acp] (MNXM728609; chebi:1646), C8H13O2S*, charge 0, SMILES [*]SC(=O)CC(=O)CCCCC
- Acyl-carrier protein (MNXM740694; keggC:C00229), H4S*, charge 0, SMILES [H]S[*]([H])([H])[H]
- Hexanoyl-[acp] (MNXM728619; chebi:5704), C6H11OS*, charge 0, SMILES [*]SC(=O)CCCCC
- carboxyacetyl-[acyl-carrier protein] (MNXM731937; chebi:17330), C3H3O3S*, charge 0, SMILES [*]SC(=O)CC(=O)O
EC numbers: 2.3.1.179 (beta-ketoacyl-[acyl-carrier-protein] synthase II); 2.3.1.41 (beta-ketoacyl-[acyl-carrier-protein] synthase I); 2.3.1.85 (fatty-acid synthase system); 2.3.1.86 (fatty-acyl-CoA synthase system)

The same reaction in each source database:
- KEGG R04957 (hexanoyl-[acyl-carrier protein]:malonyl-[acyl-carrier-protein] C-acyltransferase (decarboxylating)): Hexanoyl-[acp] + Malonyl-[acyl-carrier protein] <=> 3-Oxooctanoyl-[acp] + CO2 + Acyl-carrier protein
